Relations of Homo sapiens CNOT7 in Comparative Toxicogenomics Database, through Pathway Commons
Gene-to-gene relations here were derived automatically, often by joining two papers through a shared chemical. They need not mean that one gene acts on the other.

CNOT7 is affected by 17beta-estradiol [PMID 21453500]; 2-methylcholine [PMID 21179406]; CGP 52608 [PMID 28238834]; Gold [PMID 25523186]; amiodarone [PMID 19774075]; aristolochic acid A [PMID 33212167]; benzo[a]pyrene diol epoxide I [PMID 19150397]; bisphenol A [PMID 31601247]; dicrotophos [PMID 28302478]; ethyl methanesulfonate [PMID 23649840]; formaldehyde [PMID 23649840]; fulvestrant [PMID 31601247]; gallic acid [PMID 34408198]; ivermectin [PMID 32959892]; methyl methanesulfonate [PMID 23649840]; methylmercury chloride [PMID 28001369]; nickel atom [PMID 24768652]; paracetamol [PMID 21420995]; progesterone [PMID 21453500]; rotenone [PMID 18191903]; succimer [PMID 26378955]; sunitinib [PMID 31533062]; thimerosal [PMID 27188386]; trichostatin A [PMID 24935251]; valproic acid [PMID 23179753, 25979313].
CNOT7 is affected by vorinostat [PMID 27188386].
CNOT7 is in a complex with RORA.